RHEA:15145: maltose alpha-D-glucosyltransferase

Enzyme classification: EC 5.4.99.16, maltose alpha-D-glucosyltransferase
Equation: D-maltose = alpha,alpha-trehalose
Left side:
- D-maltose [maltose]: CHEBI:17306; formula C12H22O11, charge 0; SMILES OC[C@H]1O[C@H](O[C@H]2[C@H](O)[C@@H](O)C(O)O[C@@H]2CO)[C@H](O)[C@@H](O)[C@@H]1O
Right side:
- alpha,alpha-trehalose [α,α-trehalose]: CHEBI:16551; formula C12H22O11, charge 0; SMILES OC[C@H]1O[C@H](O[C@H]2O[C@H](CO)[C@@H](O)[C@H](O)[C@H]2O)[C@H](O)[C@@H](O)[C@@H]1O
Reaction SMILES (left to right): OC[C@H]1O[C@H](O[C@H]2[C@H](O)[C@@H](O)C(O)O[C@@H]2CO)[C@H](O)[C@@H](O)[C@@H]1O>>OC[C@H]1O[C@H](O[C@H]2O[C@H](CO)[C@@H](O)[C@H](O)[C@H]2O)[C@H](O)[C@@H](O)[C@@H]1O
Status: approved, chemically balanced.
Gene Ontology function: GO:0047471 maltose alpha-D-glucosyltransferase activity
Cross-references: MetaCyc 5.4.99.16-RXN; KEGG R01557

Enzymes curated in Swiss-Prot (5 proteins, 5 organisms):
- Mycobacterium tuberculosis (strain ATCC 25618 / H37Rv): treS, Trehalose synthase/amylase TreS (P9WQ19; experimental; PMID:18505459)
- Mycolicibacterium smegmatis (strain ATCC 700084 / mc(2)155) (Mycobacterium smegmatis): treS, Trehalose synthase/amylase TreS (A0R6E0; experimental; PMID:15511231, PMID:18505459, PMID:21840994)
- Mycobacterium tuberculosis (strain CDC 1551 / Oshkosh): treS, Trehalose synthase/amylase TreS (P9WQ18; by similarity)
- Pimelobacter sp. (strain R48): treS, Trehalose synthase (P72235; by similarity)
- Thermus thermophilus: treS, Trehalose synthase (O06458; by similarity)

Literature: PMID:15511231, PMID:21840994, PMID:8829531
